Pathway: glycogen biosynthesis
Organism: Chlamydia felis (strain Fe/C-56) (Chlamydophila felis)

Class: Glycan biosynthesis

Member: Glycogen synthase, gene glgA (CF0193), UniProt Q255S3, EC 2.4.1.21
  [(1->4)-alpha-D-glucosyl](n) + ADP-alpha-D-glucose = [(1->4)-alpha-D-glucosyl](n+1) + ADP + H(+) [RHEA:18189]
  Evidence for the pathway: by sequence model
Member: 1,4-alpha-glucan branching enzyme GlgB, gene glgB (CF0740), UniProt Q253M6, EC 2.4.1.18
  Transfers a segment of a (1->4)-alpha-D-glucan chain to a primary hydroxy group in a similar glucan chain.
  Function: Catalyzes the formation of the alpha-1,6-glucosidic linkages in glycogen by scission of a 1,4-alpha-linked oligosaccharide from growing alpha-1,4-glucan chains and the subsequent attachment of the oligosaccharide to the alpha-1,6 position.
  Evidence for the pathway: by sequence model
